Transcription factor: JUNB (JunB proto-oncogene, AP-1 transcription factor subunit)
Species: Homo sapiens
Database: TRRUST v2
Content: regulatory links found by sentence-based text mining and checked by hand

Activated targets (4):
- PTGS2 (prostaglandin-endoperoxide synthase 2): PMID 9620167
- IL4 (interleukin 4): PMID 21799768
- EGFR (epidermal growth factor receptor): PMID 10803405
- CD82 (CD82 molecule): PMID 15580298

Repressed targets (1):
- LORICRIN (loricrin cornified envelope precursor protein): PMID 12200429

Targets, direction not stated (10):
- APOM (apolipoprotein M): PMID 21454713
- CDKN1A (cyclin dependent kinase inhibitor 1A): PMID 10506225
- CDKN2A (cyclin dependent kinase inhibitor 2A): PMID 17370299
- CLU (clusterin): PMID 10406964
- IL1B (interleukin 1 beta): PMID 11306276
- IL3 (interleukin 3): PMID 8704203
- IVL (involucrin): PMID 15790882
- NQO1 (NAD(P)H quinone dehydrogenase 1): PMID 11035254
- SFTPD (surfactant protein D): PMID 10915785
- SMAD4 (SMAD family member 4): PMID 11854297
